Protein complexes predicted from mass spectrometry experiments, hu.MAP 3.0, confidence level 2 of 6 (1 is the highest)
Organism: Homo sapiens

Complex 06109.1: SCG5, FABP4, CHAC1
Complex 06110.1: NIPSNAP2, NIPSNAP1
Complex 06111.1: IREB2, PABPC5
Complex 06112.1: SPRR1A, MRM1
Complex 06113.1: CAV3, KCNA10, REEP2, REEP1
Complex 06114.1: SLC39A5, UNC5B, CYSTM1
Complex 06115.1: CHRNB3, NPW
Complex 06116.1: AGT, CIRSR, IFI27L1
Complex 06117.1: NFYA, SFSWAP
Complex 06118.1: MON1B, CASTOR1, PLAAT4
Complex 06119.1: LRIG2, LRIG1, SPSB2
Complex 06120.1: HDAC3, TBL1X, NCOR1, GPS2, ANKRD11, TBL1Y, TBL1XR1
Complex 06121.1: FGR, CCNO, CCND1, CCND2, CCND3, CDKN1A, CCNB3
Complex 06122.1: PWP2, XRN1, TECTB
Complex 06123.1: MALL, F11R
Complex 06124.1: CLCN7, SLC38A2, VKORC1
Complex 06125.1: CFL1, DSTN
Complex 06126.1: LGALS9, ABCC4, ATP2B4, CLCN3, LGALS9B, LGALS9C, ATG9A, SLC15A4, SLC12A7, SLC30A1, SLC4A7
Complex 06127.1: HMGB1, SP100
Complex 06128.1: RNASE1, LHX3, TSKS, ZNF214
Complex 06129.1: RAMP3, VSNL1, SMIM20, PIGL
Complex 06130.1: IPO8, CD40, CIP2A, SAAL1, IPO11, C3orf18
Complex 06131.1: OTUD6A, GPR21
Complex 06132.1: DACT2, FIGNL1
Complex 06133.1: UQCRQ, MT-CYB, UQCRB, UQCRC1
Complex 06134.1: MAN1A2, GRK3
Complex 06135.1: FOXO3, YWHAG, ANKRD34A, SH3RF3, AKT1S1, ZNF395
Complex 06136.1: CDC45, MCM3, GINS1, GINS4, GINS3, TIPIN, CLSPN, TIMELESS, GINS2
Complex 06137.1: FSTL5, SIPA1L2, LZTS1
Complex 06138.1: DGCR2, ADAM15, POMGNT2, PIGK, PIGT, ARSG, B3GNT3
Complex 06139.1: C2CD2L, MST1R, TMTC2, PCDHB7
Complex 06140.1: ARL1, HIGD1A
Complex 06141.1: N4BP1, HARS1, SP3, NR2C2AP, SGCZ, PLXNA4
Complex 06142.1: ZNF616, CUL9
Complex 06143.1: PCBP3, FBLN2, ZNF440
Complex 06144.1: SNAPIN, BLOC1S1, TEX35, BLOC1S3, BLOC1S2, BLOC1S5, BORCS5, BORCS7, DTNBP1, BLOC1S4, BLOC1S6
Complex 06145.1: MAGEB2, ZNF800, ZBTB41, BBX, ZNF48, NMNAT1, SDAD1
Complex 06146.1: TMCO4, KPTN
Complex 06147.1: MUC1, DPP4, CXCL17, RPTN, VSIG10L, FNDC5
Complex 06148.1: TNFRSF8, CEP57
